A drug

Properties
* Type: Peptide Monoclonal antibody
* Sequence: (Heavy chain) EVQLLESGGG LVQPGGSLRL SCAASGFTFS SYAMSWVRQA PGKGLEWVSG ISGSGGFTYY ADSVKGRFTI SRDNSKNTLY LQMNSLRAED TAVYYCAKPP RGYNYGPFDY WGQGTLVTVS SASTKGPSVF PLAPCSRSTS ESTAALGCLV KDYFPEPVTV SWNSGALTSG VHTFPAVLQS SGLYSLSSVV TVPSSSLGTK TYTCNVDHKP SNTKVDKRVE SKYGPPCPPC PAPEFLGGPS VFLFPPKPKD TLMISRTPEV TCVVVDVSQE DPEVQFNWYV DGVEVHNAKT KPREEQFNST YRVVSVLTVL HQDWLNGKEY KCKVSNKGLP SSIEKTISKA KGQPREPQVY TLPPSQEEMT KNQVSLTCLV KGFYPSDIAV EWESNGQPEN NYKTTPPVLD SDGSFFLYSR LTVDKSRWQE GNVFSCSVMH EALHNHYTQK SLSLSLGK (Light chain) SYVLTQPPSV SVAPGQTARI TCGGNNIGSK SVHWYQQKPG QAPVLVVYDD SDRPSGIPER FSGSNSGNTA TLTISRVEAG DEADYYCQVW DSSSDHVVFG GGTKLTVLGQ PKAAPSVTLF PPSSEELQAN KATLVCLISD FYPGAVTVAW KADSSPVKAG VETTTPSKQS NNKYAASSYL SLTPEQWKSH RSYSCQVTHE GSTVEKTVAP TECS (Disulfide bridge: H22-H96, H135-L213, H148-H204, H227-H'227, H230-H'230, H262-H322, H368-H426, H'22-H'96, H'135-L'213, H'148-H'204, H'262-H'322, H'368-H'426, L22-L87, L136-L195, L'22-L'87, L'136-L'195)

Efficacy
* Antineoplastic, Immune checkpoint inhibitor, Anti-PD-L1 antibody

Targets
* PDL1 (CD274)

Pathways of the targets
* Cell adhesion molecule (CAM) interaction (hsa04514)
* PD-L1 expression and PD-1 checkpoint pathway in cancer (hsa05235)

Class
* Antineoplastic
* DG02938  Immune checkpoint inhibitor

Name of this drug: Sugemalimab (INN)
KEGG drug D12750
Also called: Cejemly (TN)

Classification
* Anatomical Therapeutic Chemical (ATC) classification > L ANTINEOPLASTIC AND IMMUNOMODULATING AGENTS > L01 ANTINEOPLASTIC AGENTS > L01F MONOCLONAL ANTIBODIES AND ANTIBODY DRUG CONJUGATES > L01FF PD-1/PD-L1 (Programmed cell death protein 1/death ligand 1) inhibitors > L01FF11 Sugemalimab
* Drug groups > Antineoplastic > DG02938  Immune checkpoint inhibitor
* Target-based classification of drugs > Cell surface molecules and ligands > Other cell surface molecules > Immune checkpoints > PDL1 (CD274)
* New drug approvals in Europe [br08329.html] > European public assessment reports (EPAR) authorised medicine
* New drug approvals in the USA, Europe and Japan [br08328.html] > Approval dates by FDA, EMA and PMDA

Comment
* ATC code: L01FF11

Cross-references
* CAS: 2256084-03-2
* PubChem: 497621163
